Pathway figure: Integrated Network Pharmacology and Metabolomics Analysis to Reveal the Potential Mechanism of Siwu Paste on Aplastic Anemia Induced by Chemotherapy Drugs
Paper: Integrated Network Pharmacology and Metabolomics Analysis to Reveal the Potential Mechanism of Siwu Paste on Aplastic Anemia Induced by Chemotherapy Drugs. Dan He, et al. Drug Des Devel Ther. 2022;16:1231-1254. PMC9061215, F5

Caption: The hub metabolic pathway of the Siwu Paste the treatment of aplastic anemia. Red and green represent the up-regulation of metabolites and down-regulation of metabolites, respectively.
